Pathway figure: Δ1-Pyrroline-5-Carboxylate/Glutamate Biogenesis Is Required for Fungal Virulence and Sporulation
Paper: Δ1-Pyrroline-5-Carboxylate/Glutamate Biogenesis Is Required for Fungal Virulence and Sporulation. Ziting Yao, et al. PLoS One. 2013;8(9):e73483. PMC3767830, F7
Possible Homo sapiens genes, matched automatically to the figure's text: CA1, NR1I3, CA2, NR1I4, PYCR1, LMNA, ZMPSTE24, PRODH, ALDH4A1

Caption: Proline can either be taken up into the cells from the environment by Put4 , or generated in the cell by the conversion of P5C by Pro3. Proline in the cytosol induces the expression of Put3 , which activates the transcription of Prodh and P5Cdh. Prodh and P5Cdh translocate into the mitochondria where to catalyze glutamate biogenesis; glutamate can be converted to proline via P5C when it is transported to the cytosol. The conversion of glutamate to P5C can be catalyzed by Pro1 and Pro2 , and P5C can then be converted to proline by P5C reductase Pro3 . If the intracellular glutamate levels are insufficient for proline synthesis, proline biogenesis can be initiated from arginine, as catalyzed by Car1 (arginase), to yield ornithine; ornithine is then converted to P5C by Car2 . In this network, P5C and glutamate appear to be vitally important for both virulence and sporulation. By suppressing Prodh and P5Cdh expression, the hypovirus blocks the biogenesis of P5C and glutamate in mitochondria, resulting in hypovirulence and suppressed sporulation. Although Pro1 and Pro2 do not appear to be regulated by the hypovirus at the transcriptional level, the possibility that they might be regulated at the protein level can not be ruled out, as hypovirus-encoded proteins have been detected in mitochondria .
